RHEA:74187: taxifolin + S-adenosyl-L-methionine = taxifolin 3'-methyl ether + S-adenosyl-L-homocysteine + H(+)

Left side:
- taxifolin: CHEBI:38747; formula C15H12O7, charge 0; SMILES O=C1c2c(O)cc(O)cc2OC(c2ccc(O)c(O)c2)C1O
- S-adenosyl-L-methionine [S-adenosyl-L-methionine zwitterion]: CHEBI:59789; formula C15H23N6O5S, charge 1; SMILES C[S+](CC[C@H]([NH3+])C(=O)[O-])C[C@H]1O[C@@H](n2cnc3c(N)ncnc32)[C@H](O)[C@@H]1O
Right side:
- taxifolin 3'-methyl ether [dihydroisorhamnetin]: CHEBI:175075; formula C16H14O7, charge 0; SMILES COc1cc(C2Oc3cc(O)cc(O)c3C(=O)C2O)ccc1O
- S-adenosyl-L-homocysteine [S-adenosyl-L-homocysteine zwitterion]: CHEBI:57856; formula C14H20N6O5S, charge 0; SMILES Nc1ncnc2c1ncn2[C@@H]1O[C@H](CSCC[C@H]([NH3+])C(=O)[O-])[C@@H](O)[C@H]1O
- H(+) [hydron]: CHEBI:15378; formula H, charge 1; SMILES [H+]
Reaction SMILES (left to right): O=C1C2=C(/C=C(O)\C=C/2O)OC(C2=CC=C(O)C(O)=C2)C1O.C[S+](CC[C@H]([NH3+])C(=O)[O-])C[C@H]1O[C@@H](N2C=NC3=C2N=CN=C3N)[C@H](O)[C@@H]1O>>COC1=C(O)C=CC(C2OC3=CC(O)=CC(O)=C3C(=O)C2O)=C1.NC1=NC=NC2=C1N=CN2[C@@H]1O[C@H](CSCC[C@H]([NH3+])C(=O)[O-])[C@@H](O)[C@H]1O.[H+]
Status: approved, chemically balanced.

Enzymes curated in Swiss-Prot (1 proteins, 1 organisms):
- Mentha piperita (Peppermint) (Mentha aquatica x Mentha spicata): OMT3, Flavonoid 3'-O-methyltransferase 3 (Q6VMV9; physiological direction left-to-right; experimental; PMID:14697269)

Literature: PMID:14697269
